Prospective life-cycle assessment of CORSIA sustainable aviation fuels under evolving electricity and hydrogen carbon intensities
Prospective life-cycle assessment of CORSIA sustainable aviation fuels under evolving electricity and hydrogen carbon intensities. Uisung Lee, et al. Biotechnol Biofuels Bioprod. 2026;19(NA). PMC13270706, F1

System boundary of the two selected SAF production pathways: 1 corn grain-derived ethanol followed by ethanol upgrading (ATJ–ethanol) and 2 tallow-derived SAF via HEFA conversion

Candidate Homo sapiens genes, from OCR of the figure and alias matching: IMPACT, CD36, FAT1, FAS-AS1, BCR, NLRP3
